cadaverine(in) + H(+)(in) = cadaverine(out) + H(+)(out)
Rhea reaction RHEA:29711

Left side:
- cadaverine [cadaverine(2+)] (inside): CHEBI:58384; formula C5H16N2, charge 2; SMILES [NH3+]CCCCC[NH3+]
- H(+) [hydron] (inside): CHEBI:15378; formula H, charge 1; SMILES [H+]
Right side:
- cadaverine [cadaverine(2+)] (outside): CHEBI:58384; formula C5H16N2, charge 2; SMILES [NH3+]CCCCC[NH3+]
- H(+) [hydron] (outside): CHEBI:15378; formula H, charge 1; SMILES [H+]
Reaction SMILES (left to right): [NH3+]CCCCC[NH3+].[H+]>>[NH3+]CCCCC[NH3+].[H+]
Status: approved, transport across a membrane, chemically balanced.
Cross-references: EcoCyc TRANS-RXN0-212; MetaCyc TRANS-RXN0-212

Enzymes curated in Swiss-Prot (1 proteins, 1 organisms):
- Escherichia coli (strain K12): cadB, Cadaverine/lysine antiporter (P0AAE8; physiological direction right-to-left; experimental; PMID:14982633)

Literature: PMID:14982633
